Ketanserin
Cavia porcellus, Comparative Toxicogenomics Database, MeSH D007650

Effects on cell and tissue processes:
- Ketanserin inhibits the reaction [Serotonin results in increased negative regulation of colon smooth muscle contraction], in Colon (PMID 7556392)
